Organism: Bacillus subtilis 168
Source: DBTBS 4.1

Genes
Genes Synonyms Direction Genome position Function COG ID
deoR yxxC - 4052379..4053320 COG2390K
dra
- 4050655..4051290 deoxyribose-phosphate aldolase
dra-BAC-1 dra-BAC-2  
nupC
- 4050340..4051521 COG1972F
pdp
- 4049009..4050310 COG0213F

Operon evidence: Northern blotting (4.5 kb transcript)
Reference: Yoshida K, et al. (2000), Yoshida K, et al. (1995), Saxild HH, et al. (1996)
Comments: A 3.4 kb dra-nupC-pdp transcript was also detected, as well as a monocistronic (1.0 kb) dra transcript terminating at the putative readthrough terminator downstream of dra. Northern blotting results by Yoshida also showed a monocistronic (0.8 kb) deoR transcript.

Promoters

Binding factor Regulation Location Absolute position Binding seq.(cis-element) Experimental evidence
CcpA Negative +62:+84 4052221..4052243 GCTTTGAAACCGCATACACAAAA Miwa Y, et al. (2000): RG
DeoR Negative -60:-22 4052324..4052362 ATTGAACAAAATTTCAATTACCAATTTACATATGTTCAA Zeng X, et al. (2000): GS FT
Zeng X & Saxild HH (1999): DP RG DB SDM GS
Saxild HH, et al. (1996): DB HM
SigA Promoter -58:+12 4052293..4052362 ATTGAACAAAATTTCAATTACCAATTTACATATGTTCAAAAGTCGGTTATGCTAAAAAATATCTTAACAA Saxild HH, et al. (1996): PE

Terminator

Terminator sequence Absolute position Position from stop codon Free energy [kcal/mol] Downstream of
ATAAAGCACATCCCATGCTGAGCGGGGTGTGCTTTTTTAATTATAGG
     >>>>>>>>>         <<<<<<<<<
4048974..4049000
9..35
-17.2
pdp
GCTGACGGAAGGCAGACTGCTTTCCGTTTTCTGAGGAAACA
     >>>>>>>>>   <<<<<<<<<
4051574..4051594
785..805
-14.9
deoR

Regulated operon: deoR-dra-nupC-pdp
